Nucleotide excision repair in xeroderma pigmentosum
Homo sapiens pathway, WikiPathways WP5114
Classified as: nucleotide excision repair pathway; xeroderma pigmentosum; Cockayne syndrome; DNA repair pathway

This pathway describes the process of Nucleotide Excision Repair (NER) in Xeroderma Pigmentosum (XP). Nucleotide excision repair is a DNA repair mechanism that repairs DNA damaged by UV radiation. This type of damage produces bulky distortions in the shape of DNA double helix due to the addition of DNA adducts, mostly thymine dimers and 6,4-photoproducts.

Recognition of distortions leads to the removal of a short single-stranded DNA segment that includes the lesion, creating a single-strand gap in the DNA. That is subsequently filled in by DNA polymerase, which uses the undamaged strand as a template. NER can be divided into two subpathways (blobal genomic NER and transcription coupled NER) that differ only in their recognition of helix-distorting DNA damage. Nucleotide excision repair has more complexity in eukaryotes. 

Nucleotide excision repair (NER) is a particularly important DNA repair mechanism as evidenced by the severe human diseases that result from in-born genetic mutations of NER proteins including xeroderma pigmentosum and Cockayne syndrome.

This pathway was adapted from KEGG, REPAIRtoire, and Wikipedia. The pathway layout is based on KEGG.

Interactions (the order is not curated; it follows the arrows of the diagram):
1. BRCA1 stimulates RPA (RPA3:RPA2:RPA1 complex)
2. XPC complex (RAD23B:XPC:RAD23A:CETN2 complex) stimulates Transcription factor II H (TFIIH) (TTDA/GTF2H5:p52/GTF2H4:CDK7:MNAT1:CCNH:XPD/ERCC2:XPB/ERCC3:p62/GTF2H1:p44/GTF2H2:p34 /GTF2H3 complex) (XPC then recruits the general transcription/repair factor TFIIH to the lesion (10,11), which verifies the presence and location of damage (12), and then opens up the damaged DNA for subsequent excision R; PMID 29069470)
3. Transcription factor II H (TFIIH) (TTDA/GTF2H5:p52/GTF2H4:CDK7:MNAT1:CCNH:XPD/ERCC2:XPB/ERCC3:p62/GTF2H1:p44/GTF2H2:p34 /GTF2H3 complex) -> DNA unwinding by XPB and XPD helicases
4. Transcription factor II H (TFIIH) (TTDA/GTF2H5:p52/GTF2H4:CDK7:MNAT1:CCNH:XPD/ERCC2:XPB/ERCC3:p62/GTF2H1:p44/GTF2H2:p34 /GTF2H3 complex) stimulates XPG/ERCC4
5. XPG/ERCC4 stimulates RFC1:RFC2:RFC3:RFC4:RFC5 complex (PMID 18079701)
6. RFC1:RFC2:RFC3:RFC4:RFC5 complex stimulates POLD1:POLD2:POLD3:POLD4 complex (PMID 20227374)
7. RFC1:RFC2:RFC3:RFC4:RFC5 complex stimulates PCNA (PMID 15210332)
8. POLD1:POLD2:POLD3:POLD4 complex stimulates LIG1
9. PCNA stimulates POLD1:POLD2:POLD3:POLD4 complex
10. PCNA stimulates POLE:POLE2:POLE3:POLE4 complex (https://www.bio-rad.com/en-ch/prime-pcr-assays/pathway/cell-cycle-transition-termination-dna-replication)
11. PCNA stimulates POLK (PMID 20227374)
12. PCNA stimulates POLH (PMID 21855803)
13. POLE:POLE2:POLE3:POLE4 complex stimulates LIG1
14. POLK stimulates LIG1
15. POLH stimulates LIG1
16. XPA stimulates XPF/ERCC1
17. PARP1 stimulates CHD1L (ALC1)
18. PARP1 modifies Histone H2A (H2AC6) (PMID 16473935, 22492724)
19. [DNA damage signaling] stimulates SLX4:SLX4IP complex
20. SLX4:SLX4IP complex stimulates XPF/ERCC1
21. CSN (COP9) (GPS1):RBX1:CUL4A:CUL4B:ERCC8 (CSA):DDB1 complex stimulates XAB2
22. UV-DDB; XPE complex (PARP1:RBX1:CUL4A:CUL4B:XPE (DDB2):DDB1:CSN (COP9) (GPS1) complex) catalyses XPC (In case of UV-damage, UV-DDB ubiquitinates XPC; PMID 20368362, 15882621)
23. UV-DDB; XPE complex (PARP1:RBX1:CUL4A:CUL4B:XPE (DDB2):DDB1:CSN (COP9) (GPS1) complex) catalyses XPA (ubiquitination)
24. XPA binds XPB/ERCC3
25. XPA binds XPD/ERCC2
26. RNA polymerase II stimulates ERCC6 (CSB) (PMID 16751180)
27. ERCC6 (CSB) stimulates ERCC8 (CSA)
28. ERCC8 (CSA) catalyses ERCC6 (CSB) (PMID 16751180)
29. UVSSA stimulates Transcription factor II H (TFIIH) (TTDA/GTF2H5:p52/GTF2H4:CDK7:MNAT1:CCNH:XPD/ERCC2:XPB/ERCC3:p62/GTF2H1:p44/GTF2H2:p34 /GTF2H3 complex) (UVSSA–TFIIH p62 interaction is crucial for progression of the TCR initiation process to unwind DNA damage; PMID 29069470)
30. BRCA1 stimulates RPA (RPA3:RPA2:RPA1 complex) (PMID 23901102)
31. BRCA1 stimulates RAD18 (PMID 23901102)
32. RPA (RPA3:RPA2:RPA1 complex) stimulates RFC1:RFC2:RFC3:RFC4:RFC5 complex (PMID 18079701)
33. RPA (RPA3:RPA2:RPA1 complex) stimulates RAD18 (PMID 19029798)
34. RAD18 catalyses PCNA (PMID 32358495)
35. RAD18 catalyses XRCC1 (PMID 32358495)
36. ERCC6 stimulates XRCC1
37. Legend: UV radiation DNA Mutated XP gene Nucleotide lesion Stimulation Ubiquitylation catalyses Legend: UV radiation DNA Mutated XP gene Nucleotide lesion Stimulation Ubiquitylation
38. Legend: UV radiation DNA Mutated XP gene Nucleotide lesion Stimulation Ubiquitylation stimulates Legend: UV radiation DNA Mutated XP gene Nucleotide lesion Stimulation Ubiquitylation

Also drawn, without a connecting line: BRCA1; XPB/ERCC3; XPD/ERCC2; LIG3

Genes and proteins (60): ERCC6, GTF2H5, GTF2H4, BRCA1, SLX4, XAB2, POLK, CHD1L, GPS1, RPA3, USP7, UVSSA, XRCC1, PARP1, RPA2, HMGN1, H2AC6, RPA1, SLX4IP, H3-3A, H4C11, RAD23B, XPA, RAD18, POLD1, LIG3, POLH, LIG1, RBX1, CUL4A, CUL4B, ERCC8, DDB1, CDK7, MNAT1, CCNH, ERCC2, ERCC3, GTF2H1, GTF2H2, GTF2H3, ERCC1, ERCC4, POLD2, POLD3, POLD4, POLE, POLE2, POLE3, POLE4, PCNA, RFC1, RFC2, RFC3, RFC4, RFC5, DDB2, XPC, RAD23A, CETN2

Linked pathways: DNA damage signaling
Diagram labels: Step 2 - DNA binding and unwinding; Step 1 - Recognition of damaged DNA; Step 3 - Incision and excision; Early chromatin remodeling; Global genome repair; Step 4 - Gap-filling, DNA synthesis and ligation; DNA polymerases; Inhibition of UV-DDB when no UV-damage is present. With UV damage, inhibition is lifted; UVR; UV-damaged DNA; Transcription-coupled repair; The choice of DNA ligase depends on the DNA polymerase involved in repair synthesis and probably the stage of the cell cycle (Moser et al. 2007).; In non-replicating cells; In replicating cells; Ligation
Notes on components:
- POLK: DNA polymerase kappa
- XPA: "Furthermore, the DDB2 complex-mediated ubiquitylation plays a role in recruiting XPA to damaged sites".
- XPA: One of the key roles of XPA is to coordinate the assembly of other NER core factors around the DNA damage site before lesion excision
- XPA: XPA functions in damage verification step in NER, as well as a molecular scaffold to assemble other NER core factors around the DNA damage site
- POLH: DNA polymerase eta
- CDK7: This subcomplex dissociates after XPA binds
- POLD3: DNA polymerase delta
- XPE (DDB2): Structural analysis revealed that DDB2 interacts extensively with DNA containing a lesion, while DDB1 stabilizes DDB2 but does not bind to DNA. DDB2 unwinds and kinks the DNA, and the lesion is consequently flipped out and partially held in a shallow binding pocket of DDB2
- CETN2: "CENTRIN 2 enhances the affinity of XPC/RAD23B for DNA distortions"
Literature for components:
- BRCA1: PMID 23901102
- XAB2: PMID 33010169
- CHD1L (ALC1): PMID 23045548
- CSN (COP9) (GPS1): PMID 22118460
- RNA polymerase II: PMID 23906714
- PARP1: PMID 23045548
- ERCC6: PMID 29955842
- SLX4IP: PMID 31495888
- RAD23B: PMID 10854423
- XPA: PMID 20368362, 26865925, 32235701
- XPA: PMID 11972036, 32235701
- LIG1: PMID 17643379
- XPG/ERCC4: PMID 21452186
- CUL4A: PMID 22453236
- XPE (DDB2): PMID 20368362
- CETN2: PMID 21676658
References:
- Menoni H et al. (2018) The transcription-coupled DNA repair-initiating protein CSB promotes XRCC1 recruitment to oxidative DNA damage. Nucleic Acids Res. PMID 29955842
- Huttner D et al. (2008) Cooperation of replication protein A with the ubiquitin ligase Rad18 in DNA damage bypass. Cell Cycle. PMID 19029798
- Mocquet V et al. (2008) Sequential recruitment of the repair factors during NER: the role of XPG in initiating the resynthesis step. EMBO J. PMID 18079701
- Graf N et al. . PMID 21452186
- Sugasawa K et al. (2005) UV-induced ubiquitylation of XPC protein mediated by UV-DDB-ubiquitin ligase complex. Cell. PMID 15882621
- Renaud E et al. (2011) Differential contribution of XPC, RAD23A, RAD23B and CENTRIN 2 to the UV-response in human cells. DNA Repair (Amst). PMID 21676658
- Zhang H et al. (2019) SLX4IP acts with SLX4 and XPF-ERCC1 to promote interstrand crosslink repair. Nucleic Acids Res. PMID 31495888
- Vermeulen W et al. (2013) Mammalian transcription-coupled excision repair. Cold Spring Harb Perspect Biol. PMID 23906714
- Okuda M et al. (2017) Common TFIIH recruitment mechanism in global genome and transcription-coupled repair subpathways. Nucleic Acids Res. PMID 29069470
- Kapetanaki MG et al. (2006) The DDB1-CUL4ADDB2 ubiquitin ligase is deficient in xeroderma pigmentosum group E and targets histone H2A at UV-damaged DNA sites. Proc Natl Acad Sci U S A. PMID 16473935
- Liu L et al. (2012) Essential role of the CUL4B ubiquitin ligase in extra-embryonic tissue development during mouse embryogenesis. Cell Res. PMID 22453236
- Ogi T et al. (2010) Three DNA polymerases, recruited by different mechanisms, carry out NER repair synthesis in human cells. Mol Cell. PMID 20227374
- Fadda E (2016) Role of the XPA protein in the NER pathway: A perspective on the function of structural disorder in macromolecular assembly. Comput Struct Biotechnol J. PMID 26865925
- Fischer ES et al. (2011) The molecular basis of CRL4DDB2/CSA ubiquitin ligase architecture, targeting, and activation. Cell. PMID 22118460
- Rapić-Otrin V et al. (2002) Sequential binding of UV DNA damage binding factor and degradation of the p48 subunit as early events after UV irradiation. Nucleic Acids Res. PMID 12034848
- Zhang ET et al. (2015) Architecture of the human XPC DNA repair and stem cell coactivator complex. Proc Natl Acad Sci U S A. PMID 26627236
- Miao F et al. (2000) 3-Methyladenine-DNA glycosylase (MPG protein) interacts with human RAD23 proteins. J Biol Chem. PMID 10854423
- Moser J et al. (2007) Sealing of chromosomal DNA nicks during nucleotide excision repair requires XRCC1 and DNA ligase III alpha in a cell-cycle-specific manner. Mol Cell. PMID 17643379
- Zlatanou A et al. (2011) The hMsh2-hMsh6 complex acts in concert with monoubiquitinated PCNA and Pol η in response to oxidative DNA damage in human cells. Mol Cell. PMID 21855803
- Tian F et al. (2013) BRCA1 promotes the ubiquitination of PCNA and recruitment of translesion polymerases in response to replication blockade. Proc Natl Acad Sci U S A. PMID 23901102
- Luijsterburg MS et al. (2012) DDB2 promotes chromatin decondensation at UV-induced DNA damage. J Cell Biol. PMID 22492724
- Majka J et al. (2004) The PCNA-RFC families of DNA clamps and clamp loaders. Prog Nucleic Acid Res Mol Biol. PMID 15210332
- Takedachi A et al. (2010) DDB2 complex-mediated ubiquitylation around DNA damage is oppositely regulated by XPC and Ku and contributes to the recruitment of XPA. Mol Cell Biol. PMID 20368362
- Thakar T et al. (2020) Ubiquitinated-PCNA protects replication forks from DNA2-mediated degradation by regulating Okazaki fragment maturation and chromatin assembly. Nat Commun. PMID 32358495
- Vasquez KM et al. (2002) Human XPA and RPA DNA repair proteins participate in specific recognition of triplex-induced helical distortions. Proc Natl Acad Sci U S A. PMID 11972036
- Borszéková Pulzová L et al. (2020) XPA: DNA Repair Protein of Significant Clinical Importance. Int J Mol Sci. PMID 32235701
- Groisman R et al. (2006) CSA-dependent degradation of CSB by the ubiquitin-proteasome pathway establishes a link between complementation factors of the Cockayne syndrome. Genes Dev. PMID 16751180
- Lee J et al. (2007) DCAFs, the missing link of the CUL4-DDB1 ubiquitin ligase. Mol Cell. PMID 17588513
- Pines A et al. (2012) PARP1 promotes nucleotide excision repair through DDB2 stabilization and recruitment of ALC1. J Cell Biol. PMID 23045548
- Kumar N et al. (2020) The involvement of nucleotide excision repair proteins in the removal of oxidative DNA damage. Nucleic Acids Res. PMID 33010169